RbsR regulon
Erwinia amylovora ATCC 49946, RegPrecise 3

Biological process: Ribose utilization
Effector: Ribose
Regulator family: LacI
Regulator locus tag: EAM_0020
Regulog: RbsR - Enterobacteriales
Regulator type: Transcription factor
Regulation mode: repressor
Size: 6 genes in 1 operons
Method: comparative genomics reconstruction; positions are relative to the first gene's start codon

Regulated operons:
- rbsD-rbsA-rbsC-rbsB-rbsK-rbsR. Sites: CCAGCAAAACGTTTCGATGG at -108 (score 6.5); CTGGCGAAACGTTTCGCTGT at -30 (score 6.1). Genes: rbsD (EAM_0015): D-ribose pyranase (D-ribose mutarotase) (EC 5.5.1.n1); rbsA (EAM_0016): Ribose ABC transport system, ATP-binding protein RbsA (TC 3.A.1.2.1); rbsC (EAM_0017): Ribose ABC transport system, permease protein RbsC (TC 3.A.1.2.1); rbsB (EAM_0018): Ribose ABC transport system, periplasmic ribose-binding protein RbsB (TC 3.A.1.2.1); rbsK (EAM_0019): Ribokinase (EC 2.7.1.15); rbsR (EAM_0020): Transcriptional repressor of ribose utilization, LacI family.
